Reaction catalysed:
- UDP-alpha-D-galactose + [lipopolysaccharide] = UDP + 3-alpha-D-galactosyl-[lipopolysaccharide]
Cofactors recorded on its proteins: Mg(2+) (1)
Pathways recorded on its proteins:
- Bacterial outer membrane biogenesis; LPS core biosynthesis (1)

Swiss-Prot proteins (1 in 1 organisms):
- Salmonella typhimurium (strain LT2 / SGSC1412 / ATCC 700720): waaI (P19816)

This is EC 2.4.1.44, lipopolysaccharide 3-alpha-galactosyltransferase.
Other names: lipopolysaccharide 1,3-galactosyltransferase; lipopolysaccharide galactosyltransferase; UDP-galactose:lipopolysaccharide alpha,3-galactosyltransferase; UDP-galactose:polysaccharide galactosyltransferase; uridine diphosphate galactose:lipopolysaccharide alpha-3-galactosyltransferase; uridine diphosphogalactose-lipopolysaccharide alpha,3-galactosyltransferase
Class: Transferases (EC 2.-.-.-) > Glycosyltransferases (EC 2.4.-.-) > Hexosyltransferases (EC 2.4.1.-)
Comments:
- Transfers D-galactosyl residues to D-glucose in the partially completed core of lipopolysaccharide (cf. EC 2.4.1.56, EC 2.4.1.58 and EC 2.4.1.73).
